Organism: Saccharolobus islandicus (strain M.16.27) (Sulfolobus islandicus)

Member: Probable deoxyhypusine synthase, gene dys (M1627_1306), UniProt C3N5B4, EC 2.5.1.46
  [eIF5A protein]-L-lysine + spermidine = [eIF5A protein]-deoxyhypusine + propane-1,3-diamine [RHEA:33299]
  Cofactors: NAD(+)
  Function: Catalyzes the NAD-dependent oxidative cleavage of spermidine and the subsequent transfer of the butylamine moiety of spermidine to the epsilon-amino group of a specific lysine residue of the eIF-5A precursor protein to form the intermediate deoxyhypusine residue.
  Evidence for the pathway: by sequence model

Pathway: eIF5A hypusination (protein modification) in Saccharolobus islandicus (strain M.16.27) (Sulfolobus islandicus).
